Curated chemical-gene interactions, Comparative Toxicogenomics Database
Organism: Mus musculus

The compound results in increased activity of protein:
- Or2v1 (PMID 9875846)

Interactions in context:
- the compound inhibits the reaction [Pyruvaldehyde results in decreased activity of GLO1 protein] (PMID 28986142)
- GNA15 protein results in increased susceptibility to the compound (PMID 9875846)
- [GNA15 protein results in increased susceptibility to the compound] which results in increased activity of OR2V1 protein (PMID 9875846)
- the compound inhibits the reaction [Pyruvaldehyde results in decreased expression of HMOX1 protein] (PMID 28986142)
- the compound inhibits the reaction [Pyruvaldehyde results in increased secretion of IL6 protein] (PMID 28986142)
- the compound inhibits the reaction [Diethylnitrosamine results in increased expression of JUN protein] (PMID 10425313)
- the compound inhibits the reaction [Diethylnitrosamine results in increased expression of MYC protein] (PMID 10425313)
- [the compound co-treated with Pyruvaldehyde] results in increased expression of PPARGC1A protein (PMID 28986142)
- the compound inhibits the reaction [Pyruvaldehyde results in increased secretion of TNF protein] (PMID 28986142)

Effects on cell and tissue processes:
- the compound inhibits the reaction [Pyruvaldehyde results in decreased ATP biosynthetic process], in Skull, Cell Line (PMID 28986142)
- the compound inhibits the reaction [Pyruvaldehyde affects cardiolipin metabolic process], in Skull, Cell Line (PMID 28986142)
- [the compound co-treated with Pyruvaldehyde] results in increased glutathione biosynthetic process, in Skull, Cell Line (PMID 28986142)
- the compound results in increased negative regulation of cell population proliferation, in Melanocytes, Cell Line, Tumor (PMID 9164984)
- the compound inhibits the reaction [Pyruvaldehyde results in decreased nitric oxide biosynthetic process], in Skull, Cell Line (PMID 28986142)
- the compound results in increased positive regulation of cell death, in Macrophages, Peritoneal (PMID 33823240)
- [GNA15 protein results in increased susceptibility to the compound] which results in increased positive regulation of cytosolic calcium ion concentration, in HEK293 Cells (PMID 9875846)
- the compound results in increased positive regulation of lysosome organization, in Macrophages, Peritoneal (PMID 33823240)
- the compound results in increased positive regulation of phagocytosis, in Macrophages, Peritoneal (PMID 33823240)
- the compound inhibits the reaction [Pyruvaldehyde results in increased protein modification process], in Skull, Cell Line (PMID 28986142)
- the compound inhibits the reaction [Pyruvaldehyde affects regulation of mitochondrial membrane potential], in Skull, Cell Line (PMID 28986142)
- the compound inhibits the reaction [Pyruvaldehyde results in increased superoxide anion generation], in Skull, Cell Line, Mitochondria (PMID 28986142)

Compound: Limonene (MeSH D000077222)
